Automatic matches of the figure's words to Homo sapiens gene names (unchecked): PTGER3, PTGER4, PTGER1

Caption: Singular value decomposition of sample reaction networks. The SVD of these three reaction networks demonstrates how the SVD characterizes general properties of the solution cone, defining the phenotypic possibilities of the metabolic networks. In panel A, we have the simplest case—the linear chain of reactions has simply one extreme pathway, and consequently the first mode characterizes 100% of the extreme pathway matrix. This cone can be visualized as a simple vector, the “narrowest” possible case. In panel B, the system has four extreme pathways. Its first mode characterizes 47% of the total solution space. In panel C, the system has six extreme pathways. The first mode characterizes only 39% of the system. The first modes represent valid biochemical pathways in the network. The black and gray arrows in subsequent modes represent increased and decreased flux levels, respectively. The widths of all of the arrows in the representations of the modes are proportional to the flux through the corresponding reaction.
Paper: Analysis of Metabolic Capabilities Using Singular Value Decomposition of Extreme Pathway Matrices. Nathan D. Price, et al. Biophys J. 2003 Feb;84(2):794-804. PMC1302660, FIGURE 4
Pathway figure: Singular value decomposition of sample reaction networks
